Target: SPG11
Organism: Homo sapiens
Identifier: Q96JI7
Protein name: Spatacsin

Regulation collected from pathway and interaction resources:
1. ATM (Serine-protein kinase ATM) acts on SPG11 [SPIKE; PMID 17525332]
2. AR (Androgen receptor) regulates transcription of SPG11 [HTRIdb; PMID 20610535]
3. FOXP3 (Forkhead box protein P3) regulates transcription of SPG11 [HTRIdb; PMID 20554955]
4. Binding partners, no direction known: DNM1 [HINT, IntAct; PMID 29949766, 37871017]

Intercellular roles and location: intracellular, transmembrane